Caption: Overview of phenylpropanoid pathway in sorghum, highlighting components and branches which are directly related to SGM resistance/susceptibility and enzymatic competition over flavanones naringenin and eriodictyol. Solid black squares over arrows represent enzymes and blue squares over arrows represent enzymes that are affected by TAN1’s regulatory role in transcription. Enzyme names are as follows: phenylalanine ammonia lysase (PAL), cinnamate-4-hydroxylase (C4H), coumaryl-CoA ligase (CCL), naringenin chalcone synthase (NCS), chalcone isomerase (CHI), flavonoid 3′ hydroxylase (F3′H), dihydroflavonol reductase (DFR), and DFR-like flavanone 4-reductase (FNR).
Paper: The Sorghum Grain Mold Disease Complex: Pathogens, Host Responses, and the Bioactive Metabolites at Play. Arlyn Ackerman, et al. Front Plant Sci. 2021;12:660171. PMC8192977, F2
Pathway figure: Sorghum Grain Mold Disease Complex: Pathogens, Host Responses, and the Bioactive Metabolites at Play
